EC 1.14.15.33: pikromycin synthase (BRENDA)
Reaction: + 2 reduced ferredoxin [iron-sulfur] cluster + 2 H+ + = + 2 oxidized ferredoxin [iron-sulfur] cluster +
Synonyms: CYP107L1, CYP107L2, EC 1.14.13.185, erythromycin C-12 hydroxylase, PikC
BRENDA pathways: macrolide antibiotic biosynthesis
KEGG pathways: Biosynthesis of 12-, 14- and 16-membered macrolides; Biosynthesis of secondary metabolites
MetaCyc pathways: methymycin, neomethymycin and novamethymycin biosynthesis; narbomycin, pikromycin and novapikromycin biosynthesis

Protein in Streptomyces venezuelae: pikC (O87605) [Sherman 2006, Xue 1998, Li 2009, Lee 2006]
Reaction and mechanism in Streptomyces venezuelae: 10-deoxymethymycin + 2 reduced ferredoxin [iron-sulfur] cluster + 2 H+ + O2 = methymycin + 2 oxidized ferredoxin [iron-sulfur] cluster + H2O ((4)) [Sherman 2006]; 10-deoxymethymycin + 2 reduced ferredoxin [iron-sulfur] cluster + 2 H+ + O2 = neomethymycin + 2 oxidized ferredoxin [iron-sulfur] cluster + H2O ((5)) [Sherman 2006]; 10-deoxymethymycin + 4 reduced ferredoxin [iron-sulfur] cluster + 4 H+ + 2 O2 = novamethymycin + 4 oxidized ferredoxin [iron-sulfur] cluster + 2 H2O ((6)) [Sherman 2006]; narbomycin + 2 reduced ferredoxin [iron-sulfur] cluster + 2 H+ + O2 = neopikromycin + 2 oxidized ferredoxin [iron-sulfur] cluster + H2O ((2)) [Sherman 2006]; narbomycin + 2 reduced ferredoxin [iron-sulfur] cluster + 2 H+ + O2 = pikromycin + 2 oxidized ferredoxin [iron-sulfur] cluster + H2O ((1)) [Sherman 2006]; narbomycin + 4 reduced ferredoxin [iron-sulfur] cluster + 4 H+ + 2 O2 = novapikromyin + 4 oxidized ferredoxin [iron-sulfur] cluster + 2 H2O ((3)) [Sherman 2006]
Natural substrates and products in Streptomyces venezuelae: 10-deoxymethymycin + 2 reduced ferredoxin [iron-sulfur] cluster + 2 H+ + O2 -> novamethymycin + 2 oxidized ferredoxin [iron-sulfur] cluster + H2O (involved in the biosynthesis of a number of bacterial macrolide antibiotics containing a desosamine glycoside unit) [Sherman 2006]; 10-deoxymethymycin + 2 reduced ferredoxin [iron-sulfur] cluster + 2 H+ + O2 -> methymycin + 2 oxidized ferredoxin [iron-sulfur] cluster + H2O (involved in the biosynthesis of a number of bacterial macrolide antibiotics containing a desosamine glycoside unit) [Sherman 2006]; 10-deoxymethymycin + 2 reduced ferredoxin [iron-sulfur] cluster + 2 H+ + O2 -> neomethymycin + 2 oxidized ferredoxin [iron-sulfur] cluster + H2O (involved in the biosynthesis of a number of bacterial macrolide antibiotics containing a desosamine glycoside unit) [Sherman 2006]; narbomycin + 2 reduced ferredoxin [iron-sulfur] cluster + 2 H+ + O2 -> novapikromyin + 2 oxidized ferredoxin [iron-sulfur] cluster + 2 H2O (involved in the biosynthesis of a number of bacterial macrolide antibiotics containing a desosamine glycoside unit) [Sherman 2006]; narbomycin + 2 reduced ferredoxin [iron-sulfur] cluster + 2 H+ + O2 -> neopikromycin + 2 oxidized ferredoxin [iron-sulfur] cluster + H2O (involved in the biosynthesis of a number of bacterial macrolide antibiotics containing a desosamine glycoside unit) [Sherman 2006]; narbomycin + 2 reduced ferredoxin [iron-sulfur] cluster + 2 H+ + O2 -> pikromycin + 2 oxidized ferredoxin [iron-sulfur] cluster + H2O (involved in the biosynthesis of a number of bacterial macrolide antibiotics containing a desosamine glycoside unit) [Sherman 2006]
Substrates and products in Streptomyces venezuelae: 10-deoxymethymycin + 2 reduced ferredoxin [iron-sulfur] cluster + 2 H+ + O2 -> novamethymycin + 2 oxidized ferredoxin [iron-sulfur] cluster + H2O (with 10-deoxymethymycin it hydroxylates at either C-10 to give methymycin or C-12 to give neomethymycin or both positions to give novamethymycin) [Sherman 2006]; 10-deoxymethymycin + 2 reduced ferredoxin [iron-sulfur] cluster + 2 H+ + O2 -> methymycin + 2 oxidized ferredoxin [iron-sulfur] cluster + H2O (with 10-deoxymethymycin it hydroxylates at either C-10 to give methymycin or C-12 to give neomethymycin or both positions to give novamethymycin) [Sherman 2006]; 10-deoxymethymycin + 2 reduced ferredoxin [iron-sulfur] cluster + 2 H+ + O2 -> neomethymycin + 2 oxidized ferredoxin [iron-sulfur] cluster + H2O (with 10-deoxymethymycin it hydroxylates at either C-10 to give methymycin or C-12 to give neomethymycin or both positions to give novamethymycin) [Sherman 2006]; narbomycin + 2 reduced ferredoxin [iron-sulfur] cluster + 2 H+ + O2 -> novapikromyin + 2 oxidized ferredoxin [iron-sulfur] cluster + 2 H2O (with narbomycin the enzyme hydroxylates at either C-12 to give pikromycin or C-14 to give neopikromycin or both positions to give narvopikromycin) [Sherman 2006]; narbomycin + 2 reduced ferredoxin [iron-sulfur] cluster + 2 H+ + O2 -> neopikromycin + 2 oxidized ferredoxin [iron-sulfur] cluster + H2O (with narbomycin the enzyme hydroxylates at either C-12 to give pikromycin or C-14 to give neopikromycin or both positions to give narvopikromycin) [Sherman 2006]; narbomycin + 2 reduced ferredoxin [iron-sulfur] cluster + 2 H+ + O2 -> pikromycin + 2 oxidized ferredoxin [iron-sulfur] cluster + H2O (with narbomycin the enzyme hydroxylates at either C-12 to give pikromycin or C-14 to give neopikromycin or both positions to give narvopikromycin) [Sherman 2006]; 10-deoxymethymycin + 2 reduced ferredoxin [iron-sulfur] cluster + 2 H+ + O2 -> methymycin + 2 oxidized ferredoxin [iron-sulfur] cluster + H2O (i.e. YC-17) [Xue 1998, Lee 2006]; 10-deoxymethymycin + 2 reduced ferredoxin [iron-sulfur] cluster + 2 H+ + O2 -> neomethymycin + 2 oxidized ferredoxin [iron-sulfur] cluster + H2O [Xue 1998, Lee 2006]; narbomycin + 2 reduced ferredoxin [iron-sulfur] cluster + 2 H+ + O2 -> pikromycin + 2 oxidized ferredoxin [iron-sulfur] cluster + H2O [Xue 1998, Lee 2006]; 10-deoxymethymycin + 2 reduced ferredoxin [iron-sulfur] cluster + 2 H+ + O2 -> methymycin + 2 oxidized ferredoxin [iron-sulfur] cluster + H2O (i.e. YC-17. 40% conversion, ratio of products neomethymycin to methymycin is 0.81) [Li 2009]
Substrates and products in Streptomyces venezuelae: 10-deoxymethymycin + 2 reduced ferredoxin [iron-sulfur] cluster + 2 H+ + O2 -> neomethymycin + 2 oxidized ferredoxin [iron-sulfur] cluster + H2O (40% conversion, ratio of products neomethymycin to methymycin is 0.81) [Li 2009]; narbomycin + 2 reduced ferredoxin [iron-sulfur] cluster + 2 H+ + O2 -> pikromycin + 2 oxidized ferredoxin [iron-sulfur] cluster + H2O (binding kinetics are biphasic and accurately described by a double exponential function revealing a fast first phase followed by a slow second one. The kinetic rate of the first binding step, accounting for about 50% of the reaction amplitude, is fast and protein-dependent. The rate of the second step is slow, about 13 per s; product: 35% conversion) [Li 2009]; narbomycin + 2 reduced ferredoxin [iron-sulfur] cluster + 2 H+ + O2 -> neopikromycin + 2 oxidized ferredoxin [iron-sulfur] cluster + H2O (product: C14 hydroxylation product of narbomycin) [Lee 2006]; narbomycin + 2 reduced ferredoxin [iron-sulfur] cluster + 2 H+ + O2 -> novapikromycin + 2 oxidized ferredoxin [iron-sulfur] cluster + H2O (product: C12,C14-dihydroxylated product of narbomycin) [Lee 2006]
Function in Streptomyces venezuelae: physiological function (inactivation of pikC gene abolishes production of all hydroxylated macrolides, with corresponding accumulation of 1-deoxymethymycin and narbomycin in the culture medium) [Xue 1998]
Variants in Streptomyces venezuelae: D50N (the mutant enzyme provides more efficient hydroxylation of both macrolide substrates when compared with native enzyme) [Sherman 2006]; E85A/E94A (the mutant enzyme is catalytically incompetent toward both endogenous macrolactone substrates) [Sherman 2006]; E85Q (change in product profile, mutation shifts the product ratio of 10-deoxymethymycin hydroxylation toward methymycin) [Sherman 2006]; D50N (increase in catalytic activity. Binding affinity for 10-desoxymethymycin increases about 4fold, binding affinity for narbomycin about 1.3fold compared to wild-type. 60% conversion of 10-desoxymethymycin, ratio of products neomethymycin to methymycin is 1.15. 44.4% conversion of substrate narbomycin) [Li 2009]; D50N/E85Q (18.4% conversion of 10-desoxymethymycin, ratio of products neomethymycin to methymycin is 0.38. 3.5% conversion of substrate narbomycin) [Li 2009]; D50N/E94Q (no conversion of 10-desoxymethymycin. 5.3% conversion of substrate narbomycin) [Li 2009]; E85Q (18% conversion of 10-desoxymethymycin, ratio of products neomethymycin to methymycin is 0.26. 8.1% conversion of substrate narbomycin) [Li 2009]; E94Q (no conversion of 10-desoxymethymycin. 5.4% conversion of substrate narbomycin) [Li 2009]
pH optimum in Streptomyces venezuelae: 7.3 (assay at) [Sherman 2006]
Temperature optimum in Streptomyces venezuelae: 30 °C (assay at) [Sherman 2006]
Crystal structure in Streptomyces venezuelae: structures of the PikC D50N mutant cocrystallized with narbomycin, to 1.85 A resolution, and with 10-deoxymethymycin, to 3.2 A resolution. In the mutant D50N, the desosamine moiety of both 10-deoxymethymycin and narbomycin is bound in a catalytically productive buried site, suggesting a two-step substrate binding mechanism, whereby desosamine is recognized in the two subsites to allow the macrolide substrate to sequentially progress toward a catalytically favorable orientation [Li 2009]
Cloning in Streptomyces venezuelae: expression in Escherichia coli [Sherman 2006, Xue 1998]
Names used in Streptomyces venezuelae: CYP107L1 [Sherman 2006]; PikC [Sherman 2006, Xue 1998]

Protein in Streptomyces avermitilis: cyp8 (Q82LM3) [Han 2017]
Natural substrates and products in Streptomyces avermitilis: narbomycin + 2 reduced ferredoxin [iron-sulfur] cluster + 2 H+ + 2 O2 -> novapikromyin + 2 oxidized ferredoxin [iron-sulfur] cluster + 2 H2O [Han 2017]; narbomycin + reduced ferredoxin [iron-sulfur] cluster + H+ + O2 -> pikromycin + oxidized ferredoxin [iron-sulfur] cluster + H2O [Han 2017]
Substrates and products in Streptomyces avermitilis: no catalytic activity with lauric acid. The lauric acid is bound mainly via hydrophobic interactions with the carboxylate group of lauric acid coordinated to the heme of P450. Residue Glu40 and Leu382 in the CYP107L2 complex with lauric acid show significant conformational changes to provide plentiful room for the lauric acid in the substrate-binding site. Binding structure of enzyme, lauric acid and pikromycin, overview [Han 2017]
Cofactors in Streptomyces avermitilis: cytochrome P450 [Han 2017]; ferredoxin [iron-sulfur] cluster [Han 2017]; heme (CYP107L2 shows a low-spin state of heme. Heme is sandwiched between helices I and L in the conserved way of P450 structures. The I-helix crosses the center of CYP107L2 in a slightly bent form over the heme structure, while helices F and G are stacked onto the I-helix to form a wide-open substrate-binding cavity just above the heme moiety) [Han 2017]
Function in Streptomyces avermitilis: physiological function (CYP107L1 catalyzes the hydroxylation of narbomycin to produce pikromycin and novapikromycin) [Han 2017]
Subunits in Streptomyces avermitilis: monomer (1 * 43000, recombinant His-tagged enzyme, SDS-PAGE and crystal structure analysis) [Han 2017]
Crystal structure in Streptomyces avermitilis: purified recombinant ligand-free CYP107L2 and its complex with lauric acid, (1) sitting drop vapor diffusion method, mixing of 500 nl of 12 mg/ml protein solution with 500 nl of reservoir solution containing 0.17 M ammonium sulfate, 0.085 M sodium cacodylate, pH 6.5, 25.5% w/v PEG 8000, and 15% v/v glycerol, for complex crystals lauric acid in a 1:10 M ratio, and equilibration against 0.05 ml of reservoir solution, 14°C, 30 days, (2) hanging drop vapor diffusion method, mixing of 0.001 ml of 12 mg/ml protein solution with 0.001 ml of reservoir solution containing 0.17 M ammonium sulfate, 0.085 M sodium cacodylate, pH 6.5, 25.5% w/v PEG 8000, and 15% v/v glycerol, and equilibration against 0.05 ml of reservoir solution, X-ray diffraction structure determination and analysis at 2.5-2.6 A resolution [Han 2017]
Cloning in Streptomyces avermitilis: gene cyp107l2, recombinant expression of His-tagged enzyme in Escherichia coli [Han 2017]
Purification in Streptomyces avermitilis: recombinant His-tagged enzyme from Escherichia coli by nickel affinity chromatography [Han 2017]
Names used in Streptomyces avermitilis: CYP107L2 [Han 2017]; PikC [Han 2017]

Protein in Saccharopolyspora erythraea: eryK (P48635) (erythromycin C-12 hydroxylase is able to substitute for pikromycin hydroxylase which is responsible for the hydroxylation of 10-deoxymethymycin and narbomycin. Erythromycin C-12 hydroxylase accepts both 12- and 14-membered macrolides) [Lee 2004]
Substrates and products in Saccharopolyspora erythraea: 10-deoxymethymycin + 2 reduced ferredoxin [iron-sulfur] cluster + 2 H+ + O2 -> methymycin + 2 oxidized ferredoxin [iron-sulfur] cluster + H2O [Lee 2004]; 10-deoxymethymycin + 2 reduced ferredoxin [iron-sulfur] cluster + 2 H+ + O2 -> neomethymycin + 2 oxidized ferredoxin [iron-sulfur] cluster + H2O [Lee 2004]; erythromycin C-12 hydroxylase is able to substitute for pikromycin hydroxylase which is responsible for the hydroxylation of 10-deoxymethymycin and narbomycin. Erythromycin C-12 hydroxylase accepts both 12- and 14-membered macrolides [Lee 2004]; narbomycin + 2 reduced ferredoxin [iron-sulfur] cluster + 2 H+ + O2 -> pikromycin + 2 oxidized ferredoxin [iron-sulfur] cluster + H2O [Lee 2004]
Crystal structure in Saccharopolyspora erythraea: molecular modeling of the active site. For substrate narbomycin, the hydrophobic residues Ala223, Leu224, Leu225, and Leu226 may form hydrophobic interactions with the methyl group at C-6 and C-8 including C-7 of the macrolide ring [Lee 2004]
Cloning in Saccharopolyspora erythraea: expression in a Streptomyces venezuelae pikC mutant [Lee 2004]
Names used in Saccharopolyspora erythraea: erythromycin C-12 hydroxylase [Lee 2004]

Protein in Streptomyces avermitilis ATCC 31267: cyp8 (Q82LM3) [Han 2017]
Natural substrates and products in Streptomyces avermitilis ATCC 31267: narbomycin + 2 reduced ferredoxin [iron-sulfur] cluster + 2 H+ + 2 O2 -> novapikromyin + 2 oxidized ferredoxin [iron-sulfur] cluster + 2 H2O [Han 2017]; narbomycin + reduced ferredoxin [iron-sulfur] cluster + H+ + O2 -> pikromycin + oxidized ferredoxin [iron-sulfur] cluster + H2O [Han 2017]
Substrates and products in Streptomyces avermitilis ATCC 31267: no catalytic activity with lauric acid. The lauric acid is bound mainly via hydrophobic interactions with the carboxylate group of lauric acid coordinated to the heme of P450. Residue Glu40 and Leu382 in the CYP107L2 complex with lauric acid show significant conformational changes to provide plentiful room for the lauric acid in the substrate-binding site. Binding structure of enzyme, lauric acid and pikromycin, overview [Han 2017]

References:
[Lee 2004] Lee, S.K.; Basnet, D.B.; Choi, C.Y.; Sohng, J.K.; Ahn, J.S.; Yoon, Y.J. The role of erythromycin C-12 hydroxylase, EryK, as a substitute for PikC hydroxylase in pikromycin biosynthesis (2004), Bioorg. Chem., 32, 549-559.
[Sherman 2006] Sherman, D.H.; Li, S.; Yermalitskaya, L.V.; Kim, Y.; Smith, J.A.; Waterman, M.R.; Podust, L.M. The structural basis for substrate anchoring, active site selectivity, and product formation by P450 PikC from Streptomyces venezuelae (2006), J. Biol. Chem., 281, 26289-26297.
[Xue 1998] Xue, Y.; Wilson, D.; Zhao, L.; Liu, H.w.; Sherman, D.H. Hydroxylation of macrolactones YC-17 and narbomycin is mediated by the pikC-encoded cytochrome P450 in Streptomyces venezuelae (1998), Chem. Biol., 5, 661-667.
[Li 2009] Li, S.; Ouellet, H.; Sherman, D.H.; Podust, L.M. Analysis of transient and catalytic desosamine-binding pockets in cytochrome P-450 PikC from Streptomyces venezuelae (2009), J. Biol. Chem., 284, 5723-5730.
[Lee 2006] Lee, S.K.; Park, J.W.; Kim, J.W.; Jung, W.S.; Park, S.R.; Choi, C.Y.; Kim, E.S.; Kim, B.S.; Ahn, J.S.; Sherman, D.H.; Yoon, Y.J. Neopikromycin and novapikromycin from the pikromycin biosynthetic pathway of Streptomyces venezuelae (2006), J. Nat. Prod., 69, 847-849.
[Han 2017] Han, S.; Pham, T.V.; Kim, J.H.; Lim, Y.R.; Park, H.G.; Jeong, D.; Yun, C.H.; Chun, Y.J.; Kang, L.W.; Kim, D. Structural insights into the binding of lauric acid to CYP107L2 from Streptomyces avermitilis (2017), Biochem. Biophys. Res. Commun., 482, 902-908 .